Curated chemical-gene interactions, Comparative Toxicogenomics Database
Organism: Homo sapiens

Interactions in context:
- the compound inhibits the reaction [Aflatoxin B1 results in increased phosphorylation of MAPK1 protein] (PMID 27818125)
- the compound inhibits the reaction [Zeranol results in increased phosphorylation of MAPK1 protein] (PMID 27224899)
- the compound inhibits the reaction [Aflatoxin B1 results in increased phosphorylation of MAPK3 protein] (PMID 27818125)
- the compound inhibits the reaction [Zeranol results in increased phosphorylation of MAPK3 protein] (PMID 27224899)
- the compound inhibits the reaction [Zeranol results in increased phosphorylation of PRKCB protein] (PMID 27224899)
- the compound inhibits the reaction [Aflatoxin B1 results in increased expression of PTGS2 protein] (PMID 27818125)
- the compound inhibits the reaction [Zeranol results in increased expression of PTGS2 mRNA] (PMID 27224899)
- the compound inhibits the reaction [Zeranol results in increased expression of PTGS2 protein] (PMID 27224899)
- the compound binds to and results in decreased activity of TRPC3 protein (PMID 19289841)

Effects on cell and tissue processes:
- the compound inhibits the reaction [Particulate Matter affects calcium-mediated signaling], in Pluripotent Stem Cells, Myocytes, Cardiac (PMID 30806761)
- the compound affects the reaction [conocarpan affects cellular calcium ion homeostasis], in Kidney Tubules, Proximal, Cell Line, Intracellular Space (PMID 31054997)
- the compound affects monoatomic cation channel activity, in Stomach, Cell Line, Tumor (PMID 22308955)

Compound: ethyl-1-(4-(2*3*3-trichloroacrylamide)phenyl)-5-(trifluoromethyl)-1H-pyrazole-4-carboxylate (MeSH C559943)
